Curated chemical-gene interactions, Comparative Toxicogenomics Database
Organism: Mus musculus

The compound results in increased expression of mRNA:
- Fibin (PMID 21615908)
- Tat (PMID 11443928)

The compound affects the expression of mRNA:
- Mgmt (PMID 20308330)

Interactions in context:
- the compound promotes the reaction [NR3C1 protein binds to PPARG protein] (PMID 24811171)
- o-Aminoazotoluene inhibits the reaction [the compound results in increased expression of TAT mRNA] (PMID 11443928, 12882633)

Effects on cell and tissue processes:
- the compound results in increased apoptotic DNA fragmentation, in Thymocytes, Cells, Cultured (PMID 7673702)
- Nitric Oxide inhibits the reaction [the compound results in increased apoptotic DNA fragmentation], in Thymocytes, Cells, Cultured (PMID 7673702)
- the compound results in increased apoptotic process, in Thymocytes, Cells, Cultured (PMID 7673702)
- Nitric Oxide inhibits the reaction [the compound results in increased apoptotic process], in Thymocytes, Cells, Cultured (PMID 7673702)
- the compound results in increased cell death, in Fibroblasts, Cell Line (PMID 2936615)
- the compound results in increased cell death, in Thymus Gland, Cell Line, Tumor (PMID 2936615)
- Mifepristone inhibits the reaction [the compound results in increased cell death], in Fibroblasts, Cell Line (PMID 2936615)
- Mifepristone inhibits the reaction [the compound results in increased cell death], in Thymus Gland, Cell Line, Tumor (PMID 2936615)
- the compound results in decreased cell population proliferation, in Embryo, Mammalian, Palate, Stromal Cells (PMID 2998748)
- the compound results in decreased cell population proliferation, in Fibroblasts, Cell Line (PMID 2936615)
- Mifepristone inhibits the reaction [the compound results in decreased cell population proliferation], in Fibroblasts, Cell Line (PMID 2936615)

Compound: Glucocorticoids (MeSH D005938)
